A KEGG ortholog group

## Pathways
- mTOR signaling pathway (map04150)

## Diseases
- Disorders of adaptive immunity (H02526)

The ortholog described above: folliculin-interacting protein 1
KEGG ortholog K20400
Symbol: FNIP1

## Genes in model organisms
- Homo sapiens (human): FNIP1
- Mus musculus (house mouse): Fnip1
- Rattus norvegicus (rat): Fnip1
- Danio rerio (zebrafish): fnip1

## References
- Baba M et al. Folliculin encoded by the BHD gene interacts with a binding protein, FNIP1, and AMPK, and is involved in AMPK and mTOR signaling. Proc Natl Acad Sci U S A 103:15552-7 (2006) doi:10.1073/pnas.0603781103
